PAS2, very-long-chain (3R)-3-hydroxyacyl-[acyl-carrier protein] dehydratase PASTICCINO 2 (Arabidopsis thaliana)

Lipid-related gene in the LIPID MAPS Proteome Database (LMP011436). Gene ID 830912. UniProt F4KGW0, Q8VZB2.

Synonyms: F12B17.170; F12B17_170; PAS2; PASTICCINO 2; PEP; PEPINO
Catalytic Activity: A very-long-chain (3R)-3-hydroxyacyl-CoA = a very-long-chain trans-2,3-dehydroacyl-CoA + H(2)O.
Disruption Phenotype: Embryo lethal when homozygote. {ECO:0000269 PubMed:18799749, ECO:0000269 PubMed:21896643}.
Function: Responsible for the dehydration step in very long-chain fatty acid (VLCFA) synthesis. May be an anti-phosphatase that prevents CDKA-1 dephosphorylation and activation. Involved in the hormonal control of cell division and differentiation. Required for proliferation control of meristematic and non-meristematic cells. Negative regulator of the cell cycle. {ECO:0000269 PubMed:12459923, ECO:0000269 PubMed:12472687, ECO:0000269 PubMed:12857804, ECO:0000269 PubMed:16698944, ECO:0000269 PubMed:18799749, ECO:0000269 PubMed:21896643}.
Pathway: Lipid metabolism; fatty acid biosynthesis.
Similarity: Belongs to the very long-chain fatty acids dehydratase HACD family. {ECO:0000305}.
Subcellular Location: Endoplasmic reticulum membrane {ECO:0000250}; Multi-pass membrane protein {ECO:0000250}. Cytoplasm. Nucleus. Note=Found in the cytoplasm of dividing cells but moves into the nucleus upon cell differentiation.
Subunit: Interacts with CDKA-1; but only with the 'Tyr-15' phosphorylated protein. Interacts with PAS1. Part of the fatty acid elongase complex which contains a beta-ketoacyl-CoA synthase (KCS), a beta-ketoacyl-CoA reductase (KCR), a beta-hydroxyacyl-CoA dehydratase (HCD) and an enoyl-CoA reductase (ECR) (Probable). {ECO:0000305 PubMed:16698944, ECO:0000305 PubMed:20145257}.
Tissue Specificity: High expression in young seedlings, roots, root tips, flowers and young siliques. Lower levels in leaves and stems. {ECO:0000269 PubMed:12472687, ECO:0000269 PubMed:21896643}.
KEGG pathways: Biosynthesis of secondary metabolites; Biosynthesis of unsaturated fatty acids; Fatty acid biosynthesis, elongation, endoplasmic reticulum; Fatty acid elongation; Fatty acid metabolism; Metabolic pathways
BioCyc pathways: 4-hydroxybenzoate biosynthesis V; fatty acid beta-oxidation II (peroxisome); isoleucine degradation I; jasmonic acid biosynthesis; superpathway of glyoxylate cycle and fatty acid degradation; unsaturated, even numbered fatty acid beta-oxidation; valine degradation I; very long chain fatty acid biosynthesis I; very long chain fatty acid biosynthesis II
GO function: lyase activity (IEA)
GO process: fatty acid biosynthetic process (IEA); multicellular organismal development (IEA)
GO component: endoplasmic reticulum (IEA); integral component of membrane (IEA); nucleus (IEA)
Domains: Protein-tyrosine phosphatase-like, PTPLA